Integrated circuit-based electrochemical sensor for spatially resolved detection of redox-active metabolites in biofilms
Integrated circuit-based electrochemical sensor for spatially resolved detection of redox-active metabolites in biofilms. Daniel L. Bellin, et al. Nat Commun. 2014;5:3256-3256. PMC3969851, F1

(a) Phenazines affect morphogenesis of P. aeruginosa PA14 colony biofilms,. Phenazine producing strain = BigBlue, phenazine-null strain = Δphz (See ). Colony biofilms are imaged after three days of development. Scale bar = 1 cm. (b) Phenazine biosynthetic pathway in P. aeruginosa. Arrows are labeled with the enzymes catalyzing the various conversion reactions. PCA=phenazine-1-carboxylic acid, PCN=phenazine-1-carboxamide, PYO=pyocyanin, 5-MCA=5-methylphenazine-1-carboxylic acid (c) Phenazine redox reactions, with redox potentials shown for pH=7.
